# E2F1-DP1 transcription factor complex
Organism: Mus musculus
Complex Portal accession: CPX-159
Also called: E2F1-DP1 complex; E2f1:Dp1
Assembly: Heterodimer

Transcription factor complex which binds DNA through the E2 recognition site, 5'-TTTC[CG]CGC-3', typically associated with the promoters of genes active in S phase. Activates genes that stimulate DNA synthesis and cell cycle advancement.

Properties: The heterodimer has an intertwined structure consisting of an intermolecular coiled coil, an intermolecular beta- sandwich, five additional alpha-helices and a short two-stranded beta-sheet. The coiled coil (CC) is formed by a 35 residue helix from the E2f1 CC domain and a 48 residue helix from the Tfdp1 CC domain. The intermolecular beta-sandwich structure consists of two four-stranded beta-sheets that pack across a mixed hydrophobic core involving both E2f1 and Tfdp1 side chains. Each sheet has a pair of strands from E2f1 and a pair of strands from Tfdp1.

Gene Ontology: regulation of DNA-templated transcription (GO:0006355); transcription regulatory region sequence-specific DNA binding (GO:0000976); transcription factor complex (GO:0090575); sequence-specific DNA binding (GO:0043565); sequence-specific DNA binding RNA polymerase II transcription factor activity (GO:0000981)

Components:
Tfdp1 (Transcription factor Dp-1, UniProt Q08639), 1 copy
E2f1 (Transcription factor E2F1, UniProt Q61501), 1 copy

Evidence: biological system reconstruction evidence based on orthology evidence used in manual assertion (ECO:0005544)